hsa-miR-5197-5p
Homo sapiens, miRTarBase

Content: experimentally tested microRNA to target interactions; genes are those of the organism named

Weak evidence from HITS-CLIP, PMID 19536157 (6):
MCMBP, IL6R, NPTX2, CHSY1, TIGAR, TEX9

Weak evidence from HITS-CLIP, PMID 21572407 (1):
- MRPS10 (mitochondrial ribosomal protein S10)

Weak evidence from HITS-CLIP, PMID 23313552 (11):
C6orf141, CPE, EIF3L, BPNT1, SLC24A4, CCDC77, RUNDC1, AFF1, ZBTB8B, RPF2, ZNF107

Weak evidence from HITS-CLIP, PMID 23706177 (3):
- MBNL1 (muscleblind like splicing regulator 1)
- EIF4A3 (eukaryotic translation initiation factor 4A3)
- DTX3L (deltex E3 ubiquitin ligase 3L)

Weak evidence from HITS-CLIP, PMID 23824327 (41):
ACP6, BET1L, BMERB1, CCDC142, CCR6, CDK4, CYB5D1, DBT, FAM217B, FLYWCH2, GP2, GPR82, IL1RAPL1, KDM2B, LILRA2, METTL2B, MRS2, NIP7, OMD, PDP2, PIGG, PLEKHS1, POLR2D, POU3F2, POU3F3,
PRR23A, PSMB5, RFC2, RPS15A, SLC35E2B, SLC38A9, SLC6A6, SNTB2, SSTR2, STRN, TERF2, TMCO1, TRIM66, WDR31, XIAP, ZNF383

Weak evidence from HITS-CLIP, PMID 27418678 (1):
RNF149

Weak evidence from PAR-CLIP, PMID 20371350 (6):
- SECISBP2L (SECIS binding protein 2 like)
- ZNF805 (zinc finger protein 805)
- RPL19 (ribosomal protein L19)
- AMER2 (APC membrane recruitment protein 2)
- VDAC2 (voltage dependent anion channel 2)
- PNISR (PNN interacting serine and arginine rich protein)

Weak evidence from PAR-CLIP, PMID 21572407 (12):
PLEKHA1, SESN2, CCDC127, PRRC1, NWD1, MB21D2, GPC4, HOXA13, SLC35G2, DCUN1D3, MOAP1, C19orf12

Weak evidence from PAR-CLIP, PMID 22012620 (10):
- SHISA9 (shisa family member 9)
- SMU1 (SMU1 DNA replication regulator and spliceosomal factor)
- GSPT1 (G1 to S phase transition 1)
- PHF6 (PHD finger protein 6)
- TMSB4X (thymosin beta 4 X-linked)
- TIGD2 (tigger transposable element derived 2)
- ARGFX (arginine-fifty homeobox)
- STAMBPL1 (STAM binding protein like 1)
- LCOR (ligand dependent nuclear receptor corepressor)
- CLCC1 (chloride channel CLIC like 1)

Weak evidence from PAR-CLIP, PMID 22100165 (8):
- RHCG (Rh family C glycoprotein)
- HLF (HLF transcription factor, PAR bZIP family member)
- GABRB2 (gamma-aminobutyric acid type A receptor subunit beta2)
- PLEKHA2 (pleckstrin homology domain containing A2)
- ACP3 (acid phosphatase 3)
- VLDLR (very low density lipoprotein receptor)
- ADH5 (alcohol dehydrogenase 5 (class III), chi polypeptide)
- POLR1B (RNA polymerase I subunit B)

Weak evidence from PAR-CLIP, PMID 22291592 (2):
LRATD1, EDAR

Weak evidence from PAR-CLIP, PMID 23446348 (17):
- STEAP3 (STEAP3 metalloreductase)
- SESTD1 (SEC14 and spectrin domain containing 1)
- MC2R (melanocortin 2 receptor)
- LRRC55 (leucine rich repeat containing 55)
- TM9SF3 (transmembrane 9 superfamily member 3)
- CCNE2 (cyclin E2)
- CDK6 (cyclin dependent kinase 6)
- UBE2N (ubiquitin conjugating enzyme E2 N)
- ARHGAP11A (Rho GTPase activating protein 11A)
- ZNF623 (zinc finger protein 623)
- E2F3 (E2F transcription factor 3)
- PRIM1 (DNA primase subunit 1)
- PEG10 (paternally expressed 10)
- ZXDB (zinc finger X-linked duplicated B)
- TMEM145 (transmembrane protein 145)
- SHOC2 (SHOC2 leucine rich repeat scaffold protein)
- ZFHX3 (zinc finger homeobox 3)

Weak evidence from PAR-CLIP, PMID 23592263 (23):
- CD4 (CD4 molecule)
- CNBP (CCHC-type zinc finger nucleic acid binding protein)
- CREBRF (CREB3 regulatory factor)
- FNDC3B (fibronectin type III domain containing 3B)
- MYC (MYC proto-oncogene, bHLH transcription factor)
- NECAP1 (NECAP endocytosis associated 1)
- RAB36 (RAB36, member RAS oncogene family)
- RANGAP1 (Ran GTPase activating protein 1)
- SDE2 (spliceosome associated SDE2)
- SNRNP27 (small nuclear ribonucleoprotein U4/U6.U5 subunit 27)
- SUCO (SUN domain containing ossification factor)
- TMEM184C (transmembrane protein 184C)
- TMPPE (transmembrane protein with metallophosphoesterase domain)
- TOMM20 (translocase of outer mitochondrial membrane 20)
- TP53 (tumor protein p53)
- TRMT5 (tRNA methyltransferase 5)
- TXNDC16 (thioredoxin domain containing 16)
- ZC3HAV1L (ZC3HAV1 like)
- ZNF281 (zinc finger protein 281)
- ZNF317 (zinc finger protein 317)
- ZNF394 (zinc finger protein 394)
- ZNF644 (zinc finger protein 644)
- ZNF786 (zinc finger protein 786)

Weak evidence from PAR-CLIP, PMID 24398324 (2):
NHS, PFN1

Weak evidence from PAR-CLIP, PMID 26701625 (6):
MCM5 PTMS KLHDC10 FKBP4 GET3 CNNM3

Weak evidence from PAR-CLIP, PMID 27292025 (16):
TXNL4B, DSTYK, INAFM1, GPR75, FDXACB1, SIGLEC9, POLH, UNC5CL, QTRT2, ASPA, H2BC7, SLC28A1, ZSCAN22, NDUFB11, DSN1, HOMEZ
